A pathway in Homo sapiens.

How the pathway is wired (the order is not curated; it follows the arrows of the diagram):
1. LMNA drives transcription or translation of CaaX group (Prelamin-A (LMNA))
2. CaaX group (Prelamin-A (LMNA)) => CaaX group (Prelamin-A (LMNA)) (catalysed by Farnesyltransferase (FNTA); this step cleaves aaX)
3. CaaX group (Prelamin-A (LMNA)) => (C, Prelamin-A (LMNA)) (catalysed by ZMPSTE24)
4. (C, Prelamin-A (LMNA)) => (Prelamin-A (LMNA), C) (catalysed by Isoprenylcysteine carboxyl methyltransferase (ICMT))
5. (Prelamin-A (LMNA), C) => Mature lamin A (LMNA) + Progerin (LMNA) + Truncated prelamin-A (LMNA) + Prelamin-A (LMNA) (catalysed by ZMPSTE24; this step cleaves 15 amino acids (C))
6. Mature lamin A (LMNA) -> Mature lamin A (LMNA) [nucleus]
7. Null mutations -| ZMPSTE24
8. Truncated prelamin-A (LMNA) => Restrictive dermopathy (dashed line)
9. Prelamin-A (LMNA) => Prelamin-A (LMNA)
10. CTNNB1 is linked to CTNNB1 (catalysed by GSK3B)
11. CTNNB1 => CTNNB1
12. CTNNB1 => 26S proteasome degradation
13. Progerin (LMNA) stimulates (TLE1, HES1, HES5)
14. Progerin (LMNA) => [Progeria]
15. Progerin (LMNA) stimulates SPP1
16. (TLE1, HES1, HES5) stimulates [Notch signaling]
17. [Wnt signaling] is linked to [Wnt signaling]
18. Impaired expansion / differentiation of WAT => Familial partial lipodystrophy (dashed line)
19. [Wnt signaling] -| (GSK3B, CSNK1A1, CTNNB1, CSNK1A1L, APC, AXIN1) (PMID 23016862)
20. [Wnt signaling] -| CEBPA
21. [Wnt signaling] -| PPARG
22. CEBPA -> PPARG + Adipocyte genes
23. PPARG -> CEBPA (catalysed by (CEBPD, CEBPB))
24. PPARG -| LEF1:TCF7:CTNNB1 complex
25. LEF1:TCF7:CTNNB1 complex => Wnt target genes
26. Wnt target genes -| Adipocyte genes
27. SPP1 stimulates RUNX2
28. SPP1 -| (CEBPD, CEBPB)
29. RUNX2 => High bone turnover
30. Adipogenic stimuli -| [Wnt signaling] (dashed line)
31. Adipogenic stimuli -| Preadipogenic genes (dashed line)
32. Adipogenic stimuli stimulates (CEBPD, CEBPB) (dashed line)
33. SREBP1c (SREBF1) => SREBP1c (SREBF1)
34. [SREBP signaling] => (MIR33B, SREBP1c (SREBF1))
35. MIR33B -> MIR33B
36. PPARG drives transcription or translation of PPARG (inhibited by (SREBP1c (SREBF1), Prelamin-A (LMNA)))
37. EMD drives transcription or translation of Emerin (EMD)
38. Emerin (EMD) -> CTNNB1:Emerin (EMD) complex
39. AGO2:TARBP2:DICER1:MIR33B complex stimulates CEBPA (this step stimulates (SLC2A4, ADIPOQ, CCND1, CDK6, HMGA2); this step stimulates PPARG; Is down regulated following overexpression of MIR33B; PMID 26830228)
40. WNT10B -| CEBPA
41. WNT10B -| PPARG
42. MIRLET7B stimulates HMGA2

Also drawn, without a connecting line: Emerin (EMD) [nucleus]; TOR1AIP1 [nucleus]; TCF7L2; TCF7L1

Members (37): SLC2A4, ADIPOQ, MIRLET7B, CCND1, PPARG, CEBPD, CEBPB, CEBPA, WNT10B, GSK3B, CSNK1A1, CTNNB1, CSNK1A1L, APC, AXIN1, LEF1, TCF7, TCF7L2, TCF7L1, ZMPSTE24, LMNA, ICMT, FNTA, SREBF1, MIR33B, CDK6, AGO2, TARBP2, HMGA2, DICER1, SPP1, RUNX2, TLE1, HES1, HES5, EMD, TOR1AIP1

Compounds: C

Pathway name: Influence of laminopathies on Wnt signaling
Organism: Homo sapiens. WikiPathways WP4844.
Classified as: Wnt signaling pathway; osteoblast; disease pathway; myoblast; fat cell; mesenchymal stem cell; progeria

This pathway represents the different molecular interactions that may occur following the dis-regulation of signaling pathways in adipocyte differentiation and proliferation.  That may result in the abnormal distribution of white adipose tissue, leading to the onset of lipodystrophic syndromes.  This laminopathic pathway stems from mutations mainly occurring in the LMNA gene, and can be associated with the onset of other laminopathic syndromes due to a malfunction in the lamin A processing pathway.  Other laminopathic diseases are associated with LMNA mutations, thus this pathway represents the overlapping interactions in such phenotypic diseases.

Linked pathways: Wnt signaling; SREBP signaling; Progeria; Notch signaling
Diagram labels: Legend; Human MSC; Farnesyl group; CH3; Phosphate; Ubiquitin; Process with unknown interacting molecules; Laminopathic signaling; Myoblast; Osteoblast; Preadipocytes; Nucleus; Adipocytes; Co-localization; + feedback; RISC complex
Notes on components:
- SLC2A4: GLUT4- associated with noninsulin diabetes mellitus
- ADIPOQ: glucose regulation and fatty acid oxidation metabolism --> is secreated from adipose tissue. "Adiponectin" originally.
- MIRLET7B: targets HMGA2, decreasing it --> high amounts in mature adipocytes
- [Wnt signaling]: Wnt signaling inhibits protease complex to allow for beta catenin localisation into the nucleus and prevent its degredation
- [Wnt signaling]: Wnt signaling functions as an adipogenic switch. When it is on, adipogenesis is repressed --> in first days of adipogenesis- differentiation is blocked when it is off, adipogenesis is initiated. when disrupted = spontaneous adipogenesis
- [Wnt signaling]: In Wnt signaling absence, myoblasts are reprogrammed to the adipocyte lineage and undergo spontaneous differentiation.
- PPARG: is down regulated following overexpression of miR33B
- CEBPB: activated in early stages of adipogenesis --> activates transcription of PPARG and CEBPA by binding to promoter region in later stages of adipogenesis as are anti mitotic- promote terminal differentiation
- CEBPA: is down regulated following overexpression of miR33B
- WNT10B: upregulation will stimulate wnt signaling to down regulate adipogenesis
- LMNA: Single point mutations = AD-EMD
- MIR33B: intronic microRNA located within the genes encoding SREBP are transcribed in concert with their host genes and function alongside them to regulate cholesterol/FA and glucose metabolism
- MIR33B: MIR33b is highly induced upon differentiation of human preadipocytes + SREBP1
- MIR33B: inhibition of MiR-33b enhances lipid droplet accumilation + its overexpression impaired preadipocyte proliferation + PPARG activation --> may be mediated by targeting HMGA2/CDK6+ others
- MIR33B: overexpression of miR-33b causes reduced preadipocyte proliferation and impaired differentiation e inhibition of miR-33b enhanced lipid accumulation in differentiating adipocytes
- MIR33B: negative regulator of adipogenesis, despite being highly upregulated during the later stages of adipocyte differentiation.
- PPARG: Novel F388L mutation is associated with a form of partial lipodystrophy
- Truncated prelamin-A (LMNA): LMNA heterozygous splicing mutation --> loss of exon 11 results in a truncated pre lamin A - removal of Carboxyl terminal motif - interaction with other proteins - disrupted function
- Truncated prelamin-A (LMNA): can also result from ZMPSTE24 mutations - premature stop codon - no propper processing of lamin A - can also result from null mutations
- HMGA2: chromatin remodeling factor--> important role in the clonal-expansion phase of adipogenesis - may be able to control critical genes involved in cellular proliferation--> loss of HMGA2 impairs adipocyte differentiation
- HMGA2: overexpression of miR33B caused a significant reduction in HMGA2
- HMGA2: HMGA2 is induced during the clonal-expansion phase of adipogenesis but reduced following terminal differentiation
- EMD: Mutations are linked to X-EMD
Literature for components:
- MIRLET7B: PMID 19324969
- CEBPD: PMID 12006103
- CEBPB: PMID 12006103, 8175923
- WNT10B: PMID 19008118
- SREBP1c (SREBF1): PMID 11929849
- MIR33B: PMID 26830228
- Prelamin-A (LMNA): PMID 11929849
- PPARG: PMID 12453919
- [SREBP signaling]: PMID 8156598
- Truncated prelamin-A (LMNA): PMID 15317753
- DICER1: PMID 19342379
- Emerin (EMD): PMID 10673356
References:
- Hegele, R. A et al. (2002) PPARG F388L, a Transactivation-Deficient Mutant, in Familial Partial Lipodystrophy Diabetes, 51(12): 3586-3590. PMID 12453919
- Ling, L et al. (2009) Wnt signaling controls the fate of mesenchymal stem cells Gene, 433(1-2), 1-7. PMID 19135507
- Christodoulides C et al. (2009) Adipogenesis and WNT signalling Trends Endocrinol Metab. PMID 19008118
- Aberle H et al. (1997) beta-catenin is a target for the ubiquitin-proteasome pathway. EMBO J. PMID 9233789
- DE BOER, J et al. (2004) Effects of Wnt Signaling on Proliferation and Differentiation of Human Mesenchymal Stem Cells TISSUE ENGINEERING,10, 3/4. PMID 15165456
- Sun, T et al. (2009) MicroRNA let-7 Regulates 3T3-L1 Adipogenesis Molecular Endocrinology, 23(6),925-931. PMID 19324969
- Wang, X et al. (1994) SREBP-1, a membrane-bound transcription factor released by sterol-regulated proteolysis Cell, 77(1), 53-62. PMID 8156598
- Clements, L et al. (2000) Direct Interaction Between Emerin and Lamin A Biochemical and Biophysical Research Communications, 267(3), 709-714. PMID 10673356
- Sinensky, M et al. (1994) The processing pathway of prelamin A Journal of Cell Science 107, 61-67. PMID 8175923
- Akiyama, T (2000) Wnt/beta-catenin signaling Cytokine Growth Factor Reviews, 11(4),273-282. PMID 10959075
- Markiewicz, E et al. (2006) The inner nuclear membrane protein Emerin regulates b-catenin activity by restricting its accumulation in the nucleus The EMBO Journal, 25, 3275-85. PMID 16858403
- Pratt AJ et al. (2009) The RNA-induced silencing complex: a versatile gene-silencing machine. J Biol Chem. PMID 19342379
- Guo, L. G et al. (2014) Transcriptional regulation of adipocyte differentiation: a central role for CCAAT/enhancer-binding protein (C/EBP) β The Journal of Biological Chemistry 290, 755-761. PMID 25451943
- Ramji, D. P et al. (2002) CCAAT/enhancer-binding proteins: structure, function and regulation Biochem. J, 365, 561–575. PMID 12006103
- Price, N. L et al. (2016) SREBP-1c/MicroRNA 33b Genomic Loci Control Adipocyte Differentiation Molecular and Cellular Biology, 36(7). PMID 26830228
- Voronkov, A et al. (2013) Wnt/beta-Catenin Signaling and Small Molecule Inhibitors Current Pharmaceutical Design,19, 634-664. PMID 23016862
- Navarro, C. L et al. (2004) Lamin A and ZMPSTE24 (FACE-1) defects cause nuclear disorganization and identify restrictive dermopathy as a lethal neonatal laminopathy Human Molecular Genetics,13(20), 2493–2503. PMID 15317753
- Lloyd, D.J et al. (2002) A novel interaction between lamin A and SREBP1: implications for partial lipodystrophy and other laminopathies Human Molecular Genetics, 11(7), 769–777. PMID 11929849
- Ross, S. E et al. (2000) Inhibition of Adipogenesis by Wnt Signaling Science, 289(5481), 950-953. PMID 10937998